Glutamate Metabolism in Escherichia coli O83:H1 str. NRG 857C
Subsystem of iNRG857_1313, a genome-scale metabolic model of Escherichia coli O83:H1 str. NRG 857C. It holds 6 reactions and 9 genes.

reaction | equation | compartment | EC | gene rule | PMID
Glutaminase | L-Glutamine + H2O → L-Glutamate + Ammonium | periplasm | 6.3.5.2, 4.3.3.6, 6.3.5.5, 1.4.7.1, 6.3.5.4, 3.5.1.2, 6.3.4.2, 1.4.1.13, 3.5.1.38 | ansB [NRG857_14525] | -
Glutamine synthetase | ATP + L-Glutamate + Ammonium → ADP + L-Glutamine + H+ + Phosphate | cytosol | 6.3.1.2 | glnA [NRG857_19300] | -
Glutaminase | L-Glutamine + H2O → L-Glutamate + Ammonium | cytosol | 6.3.5.2, 4.3.3.6, 6.3.5.5, 1.4.7.1, 6.3.5.4, 3.5.1.2, 6.3.4.2, 1.4.1.13, 3.5.1.38 | NRG857_09060 or NRG857_02315 or NRG857_07525 | -
Glutamate Decarboxylase | L-Glutamate + H+ → 4-Aminobutanoate + CO2 | cytosol | 4.1.1.15 | NRG857_07375 | -
Glutamate dehydrogenase (NADP) | L-Glutamate + H2O + NADP+ ⇌ 2-Oxoglutarate + H+ + NADPH + Ammonium | cytosol | 1.4.1.13, 1.4.1.3, 1.4.1.4 | NRG857_08825 | -
Glutamate synthase (NADPH) | 2-Oxoglutarate + L-Glutamine + H+ + NADPH → 2 L-Glutamate + NADP+ | cytosol | 1.4.1.13 | gltB [NRG857_15930] and gltD [NRG857_15935] | -